Folate Metabolism in Plasmodium cynomolgi strain B
Subsystem of iAM_Pc455, a genome-scale metabolic model of Plasmodium cynomolgi strain B. It holds 9 reactions and 7 genes.
The model file names no subsystems; reactions are grouped by the subsystem or pathway that their identifiers have in BiGG, VMH, KEGG or MetaCyc, so a group may be only a fragment of its pathway.

1. Folylpolyglutamate synthetase (FPGS)
   4 ATP + 4 L-Glutamate + 5,6,7,8-Tetrahydrofolate => Pentaglutamyl folate (THF) + 4 ADP + 4 H+ + 4 Phosphate  (cytosol)
   Genes: PCYB_123800

2. Alkaline phosphatase  Dihydroneopterin (AKP1), EC 3.1.3.1
   2-Amino-4-hydroxy-6-(erythro-1,2,3-trihydroxypropyl)dihydropteridine triphosphate + 3 H2O => Dihydroneopterin + 2 H+ + 3 Phosphate  (cytosol)
   Genes: PCYB_145180

3. 2-amino-4-hydroxy-6-hydroxymethyldihydropteridine diphosphokinase (HPPK)
   2 Amino 4 hydroxy 6 hydroxymethyl 7 8 dihydropteridine + ATP => 2 Amino 4 hydroxy 6 hydroxymethyl 7 8 dihydropteridine diphosphate + AMP + H+  (cytosol)
   Genes: PCYB_143740

4. Dihydropteroate synthase (FOLD3), EC 2.5.1.15
   2 Amino 4 hydroxy 6 hydroxymethyl 7 8 dihydropteridine diphosphate + 4-Aminobenzoate => Dihydropteroate + Diphosphate  (cytosol)
   Genes: PCYB_143740

5. Methylenetetrahydrofolate dehydrogenase (NADP) (MTHFD), EC 1.5.1.5
   5,10-Methylenetetrahydrofolate + NADP+ <=> 5,10-Methenyltetrahydrofolate + NADPH  (cytosol)
   Genes: PCYB_112730

6. Tetrahydrofolate aminomethyltransferase (THFAT), EC 2.1.2.10
   H2O + 5,10-Methenyltetrahydrofolate => 5-Formyltetrahydrofolate + H+  (cytosol)
   Genes: PCYB_111510 or PCYB_121970 or PCYB_126290

7. Methenyltetrahydrofolate cyclohydrolase (MTHFC), EC 3.5.4.9, 1.5.1.15
   H2O + 5,10-Methenyltetrahydrofolate => 10-Formyltetrahydrofolate + H+  (cytosol)
   Genes: PCYB_112730

8. 5,10-methylenetetrahydrofolate reductase (NADH) (MTHFR2), EC 1.5.1.20
   2 H+ + 5,10-Methylenetetrahydrofolate + NADH => 5-Methyltetrahydrofolate + NAD+  (cytosol)

9. 5 10 methylenetetrahydrofolatereductase  NADPH (MTHFR3), EC 1.5.1.20
   2 H+ + 5,10-Methylenetetrahydrofolate + NADPH => 5-Methyltetrahydrofolate + NADP+  (cytosol)

Genes: PCYB_143740, PCYB_123800, PCYB_111510, PCYB_121970, PCYB_126290, PCYB_145180, PCYB_112730